A drug group

## Class
  Anti-allergic agent
  DG01557  Histamine receptor antagonist
  DG01482  Histamine receptor H1 antagonist
  Metabolizing enzyme substrate
  DG01644  CYP2D6 substrate
  DG01633  CYP3A/CYP3A4 substrate
  Metabolizing enzyme inhibitor
  DG01645  CYP2D6 inhibitor

The drug group described above: Dexchlorpheniramine
KEGG drug group DG01098

## Members
  D07803  Dexchlorpheniramine (INN)
  D00668  Dexchlorpheniramine maleate (USP); d-Chlorpheniramine maleate (JP19)  <JP/US>

## Comment
  ATC code: R06AB02
